A biosynthetic gene cluster
Organism: Penicillium rubens Wisconsin 54-1255 (NCBI taxon 500485)
Biosynthetic class: PKS
Locus: AM920431.1, positions 2571645-2615001
Annotation: completeness unknown, quality questionable.

Genes, in cluster order
Pc16g10640 (PCH_Pc16g10640, CAP93734.1; 685 aa, + strand)
Pc16g10650 (PCH_Pc16g10650, CAP93735.1; 271 aa, + strand). predicted role: biosynthetic, additional; domain order PKS_KR
Pc16g10660 (PCH_Pc16g10660, CAP93736.1; 316 aa, + strand)
Pc16g10670 (PCH_Pc16g10670, CAP93737.1; 564 aa, - strand). predicted role: other
Pc16g10680 (PCH_Pc16g10680, CAP93738.1; 192 aa, - strand): hypothetical protein
Pc16g10690 (PCH_Pc16g10690, CAP93739.1; 745 aa, + strand)
Pc16g10700 (PCH_Pc16g10700, CAP93740.1; 376 aa, + strand)
Pc16g10710 (PCH_Pc16g10710, CAP93741.1; 597 aa, - strand). predicted role: transport
Pc16g10720 (PCH_Pc16g10720; 34 aa, + strand)
Pc16g10730 (PCH_Pc16g10730, CAP93743.1; 138 aa, + strand)
Pc16g10740 (PCH_Pc16g10740, CAP93744.1; 485 aa, - strand). predicted role: biosynthetic, additional
Pc16g10750 (PCH_Pc16g10750, CAP93745.1; 118 aa, + strand)
Pc16g10760 (PCH_Pc16g10760, CAP93746.1; 177 aa, - strand)
Pc16g10770 (PCH_Pc16g10770, CAP93747.1; 423 aa, - strand)
Pc16g10780 (PCH_Pc16g10780, CAP93748.1; 232 aa, + strand)
Pc16g10790 (PCH_Pc16g10790, CAP93749.1; 450 aa, - strand)
Pc16g10800 (PCH_Pc16g10800, CAP93750.1; 143 aa, + strand)
Pc16g10810 (PCH_Pc16g10810, CAP93751.1; 269 aa, + strand). predicted role: biosynthetic, additional; domain order PKS_KR
Pc16g10820 (PCH_Pc16g10820, CAP93752.1; 508 aa, - strand). predicted role: biosynthetic, additional; domains p450
Pc16g10830 (PCH_Pc16g10830, CAP93753.1; 266 aa, + strand). predicted role: biosynthetic, additional; domain order PKS_KR
Pc16g10840 (PCH_Pc16g10840, CAP93754.1; 514 aa, + strand). predicted role: other
Pc16g10850 (PCH_Pc16g10850, CAP93755.1; 548 aa, - strand). predicted role: transport
Pc16g10860 (PCH_Pc16g10860, CAP93756.1; 710 aa, + strand)

References: doi:10.3390/md16100357

This cluster makes chrysoxanthone A, chrysoxanthone B, chrysoxanthone C (MIBiG BGC0001882).

Compounds
chrysoxanthone A
chrysoxanthone B
chrysoxanthone C